Organism: Fusarium graminearum PH-1
Core enzymes: NR-PKS, HR-PKS

Genes, in cluster order
- PKS13 (ABB90282.1): polyketide synthase PKS13
- PKS4 (ABB90283.1): polyketide synthase PKS4
- ZEB1 (ABB90284.1): FAD-linked oxidoreductase ZEB1
- ZEB2 (ABB90285.1): transcription factor ZEB2

References: PMID 16262793, doi:10.1111/j.1365-2958.2005.04884.x

The cluster makes zearalenone (FunBGCs FBGC00059).